Pathway: alpha-ribazole biosynthesis
Organism: Brucella canis (strain ATCC 23365 / NCTC 10854 / RM-666)

Class: Nucleoside biosynthesis

Sub-pathway: alpha-ribazole from 5,6-dimethylbenzimidazole
Step 1 of 2: Nicotinate-nucleotide--dimethylbenzimidazole phosphoribosyltransferase, gene cobT (BCAN_A0881), UniProt A9MAP0, EC 2.4.2.21
  5,6-dimethylbenzimidazole + nicotinate beta-D-ribonucleotide = alpha-ribazole 5'-phosphate + nicotinate + H(+) [RHEA:11196]
  Evidence for the pathway: by sequence model
